D-ring cyclase TcmI (tcmI, UniProt A0A089XH01)

Organism: not recorded

Reactions catalysed:
Tetracenomycin F2 <=> Tetracenomycin F1 + Water